GGT1 (Homo sapiens): relations recorded in PathBank
The pairs below are inferred automatically from reactions and complexes. Any citations are for those, not for the pair itself.

GGT1 catalyses a step that precedes the step catalysed by ABAT; ASNS; EPRS1 [PMID 9080, 19463, 2573352, 8188258, 8813074, 17924658 and 3 more]; FPGS [PMID 9080, 19463, 1409616, 2573352, 8662720, 8813074 and 4 more]; FTCD; GAD1 [PMID 9080, 19463, 2573352, 8813074, 14691540, 16759710 and 5 more]; GCLC [PMID 9080, 19463, 2573352, 7826375, 8813074, 9675072 and 7 more]; GCLM [PMID 9080, 19463, 2573352, 7826375, 8813074, 9675072 and 7 more]; GOT1; GOT2 [PMID 1286669, 2211729, 12660328, 15849464]; GPT [PMID 9080, 19463, 1931970, 2573352, 8813074, 9119391 and 5 more]; GPT2; PPAT; TAT.